Kinetic measurements of one enzymatic reaction
Methanocaldococcus jannaschii: enzyme, pscS (Q59072). Source: Aminoacylation of tRNA with phosphoserine for synthesis of cysteinyl-tRNA(Cys) (PMID 18425141).
  - forward direction

Reaction: SepCysS + Sep-tRNA(Cys) <-> Enzyme-ligand complex (SABIO-RK)